A compound

## Properties
Formula: C8H13N2O5P
Exact mass: 248.0562
Mol weight: 248.17

## Reactions
this compound + H2O + Oxygen <=> Pyridoxal phosphate + Ammonia + Hydrogen peroxide (R00277, EC 1.4.3.5)
this compound + Pyruvate <=> Pyridoxal phosphate + D-Alanine (R01147)
this compound + 2-Oxoglutarate <=> Pyridoxal phosphate + D-Glutamate (R01580, EC 2.6.1.54)
ATP + Pyridoxamine <=> ADP + this compound (R02493, EC 2.7.1.35)
Pyridoxamine + Orthophosphate <=> this compound + H2O (R02494, EC 3.1.3.74)

## Pathways
Vitamin B6 metabolism (map00750)
Metabolic pathways (map01100)
Vitamin digestion and absorption (map04977)

Name of this compound: Pyridoxamine phosphate
KEGG compound C00647
Also called: Pyridoxamine 5'-phosphate; Pyridoxamine 5-phosphate

## Cross-references
CAS: 529-96-4
PubChem: 3919
KNApSAcK: C00007506
PDB-CCD: PMP[PDBj]
NIKKAJI: J11.364F
